A lipid-related gene of Macaca mulatta (LIPID MAPS Proteome Database).

KEGG pathways: Fatty acid elongation; Fatty acid metabolism; Lysosome; Metabolic pathways
GO function: palmitoyl-(protein) hydrolase activity (IEA)
GO process: adult locomotory behavior (IEA); apoptotic DNA fragmentation (IEA); associative learning (IEA); brain development (IEA); cellular protein catabolic process (IEA); cofactor metabolic process (IEA); cofactor transport (IEA); grooming behavior (IEA); lipid catabolic process (IEA); lysosomal lumen acidification (IEA); membrane raft organization (IEA); negative regulation of cell growth (IEA); negative regulation of neuron apoptotic process (IEA); neurotransmitter secretion (IEA); pinocytosis (IEA); positive regulation of pinocytosis (IEA); positive regulation of receptor-mediated endocytosis (IEA); protein depalmitoylation (IEA); protein transport (IEA); receptor-mediated endocytosis (IEA); regulation of phospholipase A2 activity (IEA); visual perception (IEA)
GO component: Golgi apparatus (IEA); axon (IEA); dendrite (IEA); extracellular space (IEA); extracellular vesicular exosome (IEA); lysosome (IEA); membrane raft (IEA); neuronal cell body (IEA); nucleus (IEA); synaptic vesicle (IEA)
Domains: Alpha/Beta hydrolase fold; Palmitoyl protein thioesterase

This is PPT1, palmitoyl-protein thioesterase 1 (Macaca mulatta).